Biotransformation rule bt0144: Sulfamate -> Amine (EAWAG-BBD)

Sulfonamide -> Amine + Sulfonate
Aerobic Likelihood: Neutral
EAWAG-BBD Reaction(s):
- Cyclohexylsulfamate ([O-]S(=O)(=O)NC1CCCCC1) + H2O => Cyclohexylamine (NC1CCCCC1) + SO42- + H+; catalysed by cyclamate sulfamatase (EC 3.10.1.2); reference: Nimura T, Tokieda T, Yamaha T. J Biochem (1974) 75(2): 407-17.
- Sulfanilamide (Nc1ccc(cc1)S(N)(=O)=O) + H2O => 4-Aminobenzenesulfonate (Nc1ccc(cc1)S([O-])(=O)=O) + NH4+; catalysed by sulfanilamide hydrolase (EC 3.10.1.-); reference: Balba MT, Khan MR, Evans WC. Biochem Soc Trans (1979) 7(2): 405-7.
Enzymes whose known reactions match this rule in silico (enviLink): sulfanilamide hydrolase (EC 3.10.1.-); N-sulfoglucosamine sulfohydrolase (EC 3.10.1.1); cyclamate sulfohydrolase (EC 3.10.1.2).